microRNA: hsa-miR-654-5p
Species: Homo sapiens
Database: DIANA-TarBase

Experimentally supported targets (89):
GOLGA3, NOC3L, MARCHF7, KIF22, SQSTM1, SEPHS2, NRROS, ABCF2, SERPINE1, FLII, RAB13, FHIP2A, PCDHGC3, TUBB4B, PSD3, SACK1D, SOX13, ANKRD17, BET1L, NOTCH2, ICAM1, SPOCK1, TPD52L2, GANAB, VCP,
DHRS3, LAP3, IQGAP1, ZFP36L1, ASB1, ERH, RPN2, PUM1, ACVR1, ADGRD1, GORASP2, DDX17, GBF1, WDFY3, UGCG, EDEM1, PIP4K2A, SPTBN1, LMNA, LGALS3BP, PABPC1, NFE2L1, NOTCH2NLA, PLXNA3, MKNK2,
WDR1, MAST3, ADSL, CLTA, PRRC2C, PKM, TMBIM6, SYNE3, DBI, MAP4, OAT, FOXK2, LOXL2, HUWE1, COL5A2, SUB1, P4HB, GPX4, MAP2K3, TIMP2, HAS2, TRIO, SLC7A11, DAB2IP, PA2G4,
RGMB, STRIP1, SF3A1, KBTBD2, TXLNA, MEF2D, DNMT1, WNK1, TAX1BP1, HDAC7, INO80E, CDKAL1, AHNAK, C6orf62
